Caption: Sterol biosynthesis in Arabidopsis. A simplified pathway illustrates the synthesis of C5-sterols including campesterol, sitosterol, and stigmasterol in Arabidopsis. Three atypical sterols (5α-cholesta-8,14-dien-3β-ol [CH], (24R)-5α-ergosta-8,14-dien-3β-ol [ER], and (24R)-5α-stigmasta-8,14-dien-3β-ol [ST]) accumulated in fk mutants are shown.
Paper: Sterols Regulate Development and Gene  Expression in Arabidopsis. Jun-Xian He, et al. Plant Physiol. 2003 Mar;131(3):1258-1269. PMC166886, F1
Pathway figure: Sterol biosynthesis in Arabidopsis
